Possible Homo sapiens genes, matched automatically to the figure's text: IL2RB, IL2RA, EPO, CD4, POR, JAK1, TPR, GRB2, APC

Caption: EPO directly promotes the proliferation of Treg but inhibits the expansion of Tconv through the molecular crosstalk with IL-2 pathway. EPO also upregulates TGF-β expression of APC via TPR, which induces Treg differentiation from naïve CD4 T cells. EPO erythropoietin, Treg regulatory T cells, Tconv conventional T cells, APC antigen-presenting cells, TPR tissue-protective receptor.
Paper: Erythropoietin and its derivatives: from tissue protection to immune regulation. Bo Peng, et al. Cell Death Dis. 2020 Feb;11(2):79. PMC6997384, Fig. 3
Pathway figure: Erythropoietin and its derivatives: from tissue protection to immune regulation
